Candidate Mus musculus genes, from OCR of the figure and alias matching: Lrp5, Lrp6, Ctnnb1

Caption: Mechanism of action of romosozumab.Notes: Romosozumab is a human monoclonal antibody that binds sclerostin (an inhibitor of Wnt pathway signaling). When this monoclonal antibody binds to sclerostin, sclerostin cannot bind to the LRP-5 and LRP-6 receptors and is unable to exert its inhibitory effect. Wnt binds to LRP-5 or LRP-6 coreceptors and specific Frizzled family receptor, leading to activation of the Wnt signaling pathway and bone formation. Copyright ©2015. Dove Medical Press. Shah AD, Shoback D, Lewiecki EM. Sclerostin inhibition: a novel therapeutic approach in the treatment of osteoporosis. Int J Womens Health. 2015;7:565–580.Abbreviation: LRP, LDL-receptor-related protein.
Paper: Profile of romosozumab and its potential in the management of osteoporosis. Sian Yik Lim, et al. Drug Des Devel Ther. 2017;11:1221-1231. PMC5402913, F2
Pathway figure: Mechanism of action of romosozumab.Notes: Romosozumab is a human monoclonal antibody that binds sclerostin (an inhibitor of Wnt pathway signaling)
